Drug: Dupilumab (USAN/INN)
KEGG drug D10354
Also called: Dupilumab (genetical recombination) (JAN); Dupixent (TN)

Properties:
Formula: C6512H10066N1730O2052S46
Exact mass: 146806.3649
Mol weight: 146896.9522
Type: Peptide Monoclonal antibody
Sequence: (Heavy chain) EVQLVESGGG LEQPGGSLRL SCAGSGFTFR DYAMTWVRQA PGKGLEWVSS ISGSGGNTYY ADSVKGRFTI SRDNSKNTLY LQMNSLRAED TAVYYCAKDR LSITIRPRYY GLDVWGQGTT VTVSSASTKG PSVFPLAPCS RSTSESTAAL GCLVKDYFPE PVTVSWNSGA LTSGVHTFPA VLQSSGLYSL SSVVTVPSSS LGTKTYTCNV DHKPSNTKVD KRVESKYGPP CPPCPAPEFL GGPSVFLFPP KPKDTLMISR TPEVTCVVVD VSQEDPEVQF NWYVDGVEVH NAKTKPREEQ FNSTYRVVSV LTVLHQDWLN GKEYKCKVSN KGLPSSIEKT ISKAKGQPRE PQVYTLPPSQ EEMTKNQVSL TCLVKGFYPS DIAVEWESNG QPENNYKTTP PVLDSDGSFF LYSRLTVDKS RWQEGNVFSC SVMHEALHNH YTQKSLSLSL G (Light chain) DIVMTQSPLS LPVTPGEPAS ISCRSSQSLL YSIGYNYLDW YLQKSGQSPQ LLIYLGSNRA SGVPDRFSGS GSGTDFTLKI SRVEAEDVGF YYCMQALQTP YTFGQGTKLE IKRTVAAPSV FIFPPSDEQL KSGTASVVCL LNNFYPREAK VQWKVDNALQ SGNSQESVTE QDSKDSTYSL SSTLTLSKAD YEKHKVYACE VTHQGLSSPV TKSFNRGEC (Disulfide bridge: H22-H96, H139-L219, H152-H208, H231-H'231, H234-H'234, H266-H326, H372-H430, H'22-H'96, H'139-L'219, H'152-H'208, H'266-H'326, H'372-H'430, L23-L93, L139-L199, L'23-L'93, L'139-L'199)

Efficacy:
Anti-inflammatory, Anti-IL-4/IL-13 antibody

Diseases:
Atopic dermatitis
Asthma

Targets:
IL4R (CD124)

Pathways of the targets:
Cytokine-cytokine receptor interaction (hsa04060)
PI3K-Akt signaling pathway (hsa04151)
JAK-STAT signaling pathway (hsa04630)
Hematopoietic cell lineage (hsa04640)

Class:
Immunological agent
DG02019  Interleukin inhibitor
Dermatological agent
DG03243  Atopic dermatitis agent

Classification:
Anatomical Therapeutic Chemical (ATC) classification > D DERMATOLOGICALS > D11 OTHER DERMATOLOGICAL PREPARATIONS > D11A OTHER DERMATOLOGICAL PREPARATIONS > D11AH Agents for dermatitis, excluding corticosteroids > D11AH05 Dupilumab
USP drug classification > Immunological Agents > Immunological Agents, Other > Interleukin Blockers > Dupilumab
Therapeutic category of drugs in Japan > 4  Agents affecting cellular function > 44  Allergic agents > 449  Miscellaneous > 4490  Miscellaneous
Drug groups > Immunological agent > DG02019  Interleukin inhibitor
Drug groups > Dermatological agent > DG03243  Atopic dermatitis agent
Drug classes > Immunological agent > DG02019  Interleukin inhibitor
Drug classes > Dermatological agent > DG03243  Atopic dermatitis agent
Target-based classification of drugs > Cytokines and receptors > Cytokine receptors > Interleukin receptors > IL4R (CD124)
New drug approvals in the USA [br08319.html] > New molecular entities and new therapeutic biological products
New drug approvals in Europe [br08329.html] > European public assessment reports (EPAR) authorised medicine
New drug approvals in Japan [br08318.html] > Drugs with new active ingredients
New drug approvals in the USA, Europe and Japan [br08328.html] > Approval dates by FDA, EMA and PMDA

Comment:
Therapeutic category: 4490
ATC code: D11AH05
Product: D10354<JP/US>

Cross-references:
CAS: 1190264-60-8
PubChem: 172232447
